A KEGG ortholog group

[Pathways]
- Cornified envelope formation (map04382)
- Cadherin signaling (map04519)

[Functional classification]
- KEGG Orthology (KO) > Brite Hierarchies > Protein families: signaling and cellular processes > Cell adhesion molecules
- Cell adhesion molecules > Cadherins > Major cadherins

This ortholog is desmocollin 1.
KEGG ortholog K07600
Symbol: DSC1

[Genes in model organisms]
- Homo sapiens (human): DSC1
- Mus musculus (house mouse): Dsc1
- Rattus norvegicus (rat): Dsc1

[References]
- Holthofer B et al. Structure and function of desmosomes. Int Rev Cytol 264:65-163 (2007) doi:10.1016/S0074-7696(07)64003-0
